Pathway: pyridoxine 5'-phosphate biosynthesis
Organism: Pelodictyon phaeoclathratiforme (strain DSM 5477 / BU-1)

Class: Cofactor biosynthesis

Sub-pathway: pyridoxine 5'-phosphate from D-erythrose 4-phosphate
Step 5 of 5: Pyridoxine 5'-phosphate synthase, gene pdxJ (Ppha_2248), UniProt B4SDS5, EC 2.6.99.2
  3-amino-2-oxopropyl phosphate + 1-deoxy-D-xylulose 5-phosphate = pyridoxine 5'-phosphate + phosphate + 2 H2O + H(+) [RHEA:15265]
  Location: Cytoplasm
  Evidence for the pathway: by sequence model
